glutamine kinase
EC 2.7.3.13
Class: Transferases > Transferring phosphorus-containing groups > Phosphotransferases with a nitrogenous group as acceptor
Systematic name: ATP:L-glutamine N5-phosphotransferase

## Reaction
  ATP + L-glutamine + H2O = AMP + phosphate + N5-phospho-L-glutamine

## Reactions in KEGG
  ATP + L-Glutamine + H2O <=> AMP + Orthophosphate + N5-Phospho-L-glutamine (R11941)

## Substrates
  ATP; L-glutamine; H2O

## Products
  AMP; phosphate; N5-phospho-L-glutamine

## Comment
  The enzyme, characterized from the bacterium Campylobacter jejuni, is involved in formation of a unique O-methyl phosphoramidate modification on specific sugar residues within the bacterium's capsular polysaccharides.

## Orthologs
  glutamine kinase (K22424)

## History
  EC 2.7.3.13 created 2017

## References
  Taylor ZW et al. Discovery of a Glutamine Kinase Required for the Biosynthesis of the O-Methyl Phosphoramidate Modifications Found in the Capsular Polysaccharides of Campylobacter jejuni. J Am Chem Soc 139:9463-9466 (2017) PMID:28650156
